Organism: Saccharomyces paradoxus (Yeast) (Saccharomyces douglasii)

Member: Cytochrome c oxidase subunit 1, gene COXI, UniProt P98001, EC 7.1.1.9
  4 Fe(II)-[cytochrome c] + O2 + 8 H(+)(in) => 4 Fe(III)-[cytochrome c] + 2 H2O + 4 H(+)(out) [RHEA:11436]
  Cofactors: heme, Cu cation
  Location: Mitochondrion inner membrane; Multi-pass membrane protein
  Function: Component of the cytochrome c oxidase, the last enzyme in the mitochondrial electron transport chain which drives oxidative phosphorylation. The respiratory chain contains 3 multisubunit complexes succinate dehydrogenase (complex II, CII), ubiquinol-cytochrome c oxidoreductase (cytochrome b-c1 complex, complex III, CIII) and cytochrome c oxidase (complex IV, CIV), that cooperate to transfer electrons derived from NADH and succinate to molecular oxygen, creating an electrochemical gradient over the inner membrane that drives transmembrane transport and the ATP synthase. Cytochrome c oxidase is the component of the respiratory chain that catalyzes the reduction of oxygen to water. Electrons originating from reduced cytochrome c in the intermembrane space (IMS) are transferred via the dinuclear copper A center (CU(A)) of subunit 2 and heme A of subunit 1 to the active site in subunit 1, a binuclear center (BNC) formed by heme A3 and copper B (CU(B)). The BNC reduces molecular oxygen to 2 water molecules using 4 electrons from cytochrome c in the IMS and 4 protons from the mitochondrial matrix.
  Evidence for the pathway: by similarity

Pathway: oxidative phosphorylation (energy metabolism) in Saccharomyces paradoxus (Yeast) (Saccharomyces douglasii).
